MNXR143266: Phosphatidic acid phosphatase

Reaction: 1 2 diacylglycerol + 100 phosphate = 1 2 diacyl sn glycerol 3 phosphate + 100 H2O
Not balanced or not checked.

The same reaction in each source database:
- BiGG PAP_BS (Phosphatidic acid phosphatase): Phosphate + 0.01 1 2 diacylglycerol C3436H6672O500 = H2O H2O + 0.01 1 2 diacyl sn glycerol 3 phosphate C3436H6572O800P100
